intybin
Homo sapiens, Comparative Toxicogenomics Database, MeSH C001458

Intybin results in decreased expression of protein:
- CASP6, CDK2, RELA, SQSTM1 (PMID 33322048)
- BAX (PMID 29552788)
- BCL2 (PMID 31786886)

Intybin results in decreased phosphorylation of protein:
- AKT1, MTOR (PMID 29552788)
- MAPK1, MAPK3 (PMID 33322048)
- BRAF (PMID 31786886)

Intybin results in increased expression of protein:
- CDKN1A, TP53 (PMID 33322048)
- BAX (PMID 31786886)

Intybin results in increased lipidation of protein:
- MAP1LC3B (PMID 33322048)

Intybin results in increased cleavage of protein:
- PARP1 (PMID 33322048)

Interactions in context:
- intybin inhibits the reaction [Fatty Acids, Nonesterified results in increased expression of GBA1 mRNA] (PMID 36055749)
- intybin inhibits the reaction [[[Palmitic Acid co-treated with Oleic Acid] results in increased abundance of Fatty Acids, Nonesterified] which results in increased expression of GBA1 mRNA] (PMID 36055749)
- intybin inhibits the reaction [Fatty Acids, Nonesterified results in decreased expression of HADHA mRNA] (PMID 36055749)
- intybin inhibits the reaction [Fatty Acids, Nonesterified results in decreased expression of HADHA protein] (PMID 36055749)
- intybin inhibits the reaction [[[Palmitic Acid co-treated with Oleic Acid] results in increased abundance of Fatty Acids, Nonesterified] which results in decreased expression of HADHA mRNA] (PMID 36055749)
- intybin inhibits the reaction [[[Palmitic Acid co-treated with Oleic Acid] results in increased abundance of Fatty Acids, Nonesterified] which results in decreased expression of HADHA protein] (PMID 36055749)
- intybin inhibits the reaction [TNF protein results in increased expression of and results in increased secretion of ICAM1 protein] (PMID 33684389)
- intybin inhibits the reaction [TNF protein results in increased expression of ICAM1 mRNA] (PMID 33684389)
- intybin promotes the reaction [Dactinomycin results in increased degradation of KPNA3 mRNA] (PMID 33684389)
- [TNF protein co-treated with intybin] results in decreased expression of KPNA3 mRNA (PMID 33684389)
- [TNF protein co-treated with intybin] results in decreased expression of KPNA3 protein (PMID 33684389)
- intybin inhibits the reaction [TNF protein results in increased expression of and affects the localization of RELA protein] (PMID 33684389)
- intybin inhibits the reaction [TNF protein results in increased expression of and results in increased secretion of VCAM1 protein] (PMID 33684389)
- intybin inhibits the reaction [TNF protein results in increased expression of VCAM1 mRNA] (PMID 33684389)

Effects on cell and tissue processes:
- intybin results in increased apoptotic process, in Neuroglia, Cell Line, Tumor (PMID 33322048)
- intybin results in increased apoptotic process, in Bone and Bones, Cell Line, Tumor (PMID 31786886)
- intybin results in increased apoptotic process, in Skin, Cell Line, Tumor (PMID 29552788)
- [intybin results in increased apoptotic process] which results in decreased expression of BCL2 protein, in Bone and Bones, Cell Line, Tumor (PMID 31786886)
- [intybin results in increased apoptotic process] which results in decreased expression of CASP6 protein, in Neuroglia, Cell Line, Tumor (PMID 33322048)
- [intybin results in increased apoptotic process] which results in increased cleavage of PARP1 protein, in Neuroglia, Cell Line, Tumor (PMID 33322048)
- [intybin results in increased apoptotic process] which results in increased expression of BAX protein, in Bone and Bones, Cell Line, Tumor (PMID 31786886)
- intybin results in increased autophagy, in Neuroglia, Cell Line, Tumor (PMID 33322048)
- [intybin results in increased autophagy] which results in decreased expression of SQSTM1 protein, in Neuroglia, Cell Line, Tumor (PMID 33322048)
- [intybin results in increased autophagy] which results in increased lipidation of MAP1LC3B protein, in Neuroglia, Cell Line, Tumor (PMID 33322048)
- intybin results in decreased cell chemotaxis, in Bone and Bones, Cell Line, Tumor (PMID 31786886)
- intybin results in decreased cell migration, in Bone and Bones, Cell Line, Tumor (PMID 31786886)
- intybin promotes the reaction [Temozolomide results in decreased cell population proliferation], in Neuroglia, Cell Line, Tumor (PMID 33322048)
- intybin results in decreased cell population proliferation, in Neuroglia, Cell Line, Tumor (PMID 33322048)
- [intybin results in increased susceptibility to Temozolomide] which results in decreased cell population proliferation, in Neuroglia, Cell Line, Tumor (PMID 33322048)
- Acetylcysteine inhibits the reaction [intybin results in decreased cellular metabolic process], in Neuroglia, Cell Line, Tumor (PMID 33322048)
- intybin promotes the reaction [Temozolomide results in decreased cellular metabolic process], in Neuroglia, Cell Line, Tumor (PMID 33322048)
- intybin results in decreased cellular metabolic process, in Neuroglia, Cell Line, Tumor (PMID 33322048)
- intybin results in decreased cellular metabolic process, in Bone and Bones, Cell Line, Tumor (PMID 31786886)
- intybin results in decreased cellular metabolic process, in Skin, Cell Line, Tumor (PMID 29552788)
- [intybin results in increased susceptibility to Temozolomide] which results in decreased cellular metabolic process, in Neuroglia, Cell Line, Tumor (PMID 33322048)
- intybin affects cytoskeleton organization, in Neuroglia, Cell Line, Tumor (PMID 33322048)
- Acetylcysteine inhibits the reaction [intybin results in increased detection of oxidative stress], in Neuroglia, Cell Line, Tumor (PMID 33322048)
- intybin results in increased detection of oxidative stress, in Neuroglia, Cell Line, Tumor (PMID 33322048)
- intybin results in increased DNA catabolic process, endonucleolytic, in Neuroglia, Cell Line, Tumor (PMID 33322048)
- [intybin affects mitotic cell cycle process] which results in decreased G0 to G1 transition, in Neuroglia, Cell Line, Tumor (PMID 33322048)
- [intybin affects mitotic cell cycle process] which results in increased G0 to G1 transition, in Bone and Bones, Cell Line, Tumor (PMID 31786886)
- [intybin affects mitotic cell cycle process] which results in increased G2/M transition of mitotic cell cycle, in Neuroglia, Cell Line, Tumor (PMID 33322048)
- [intybin affects mitotic cell cycle process] which results in increased G2/M transition of mitotic cell cycle, in Skin, Cell Line, Tumor (PMID 29552788)
- [[intybin affects mitotic cell cycle process] which results in increased G2/M transition of mitotic cell cycle] which results in decreased expression of CDK2 protein, in Neuroglia, Cell Line, Tumor (PMID 33322048)
- [[intybin affects mitotic cell cycle process] which results in increased G2/M transition of mitotic cell cycle] which results in increased expression of CDKN1A protein, in Neuroglia, Cell Line, Tumor (PMID 33322048)
- [[intybin affects mitotic cell cycle process] which results in increased G2/M transition of mitotic cell cycle] which results in increased expression of TP53 protein, in Neuroglia, Cell Line, Tumor (PMID 33322048)
- intybin inhibits the reaction [TNF protein results in increased heterotypic cell-cell adhesion], in Aorta, Endothelial Cells, Cells, Cultured (PMID 33684389)
- intybin promotes the reaction [Nocodazole inhibits the reaction [TNF protein results in increased heterotypic cell-cell adhesion]], in Aorta, Endothelial Cells, Cells, Cultured (PMID 33684389)
- Nocodazole promotes the reaction [intybin inhibits the reaction [TNF protein results in increased heterotypic cell-cell adhesion]], in Aorta, Endothelial Cells, Cells, Cultured (PMID 33684389)
- intybin inhibits the reaction [[[Palmitic Acid co-treated with Oleic Acid] results in increased abundance of Fatty Acids, Nonesterified] which results in increased lipid droplet formation], in Hep G2 Cells (PMID 36055749)
- intybin affects mitotic cell cycle process, in Neuroglia, Cell Line, Tumor (PMID 33322048)
- intybin affects mitotic cell cycle process, in Bone and Bones, Cell Line, Tumor (PMID 31786886)
- intybin affects mitotic cell cycle process, in Skin, Cell Line, Tumor (PMID 29552788)
- intybin inhibits the reaction [[TNF protein affects protein import into nucleus] which results in increased import of RELA protein], in Aorta, Endothelial Cells, Cells, Cultured (PMID 33684389)
- intybin inhibits the reaction [[[[Palmitic Acid co-treated with Oleic Acid] results in increased abundance of Fatty Acids, Nonesterified] which affects triglyceride metabolic process] which results in increased abundance of Triglycerides], in Hep G2 Cells (PMID 36055749)
- intybin results in decreased wound healing, spreading of cells, in Neuroglia, Cell Line, Tumor (PMID 33322048)
